acetyl-CoA + H2O = S-acetyl-4'-phosphopantetheine + adenosine 3',5'-bisphosphate + 2 H(+)
Rhea reaction RHEA:64992

Left side:
- acetyl-CoA [acetyl-CoA(4−)]: CHEBI:57288; formula C23H34N7O17P3S, charge -4; SMILES CC(=O)SCCNC(=O)CCNC(=O)[C@H](O)C(C)(C)COP(=O)([O-])OP(=O)([O-])OC[C@H]1O[C@@H](n2cnc3c(N)ncnc32)[C@H](O)[C@@H]1OP(=O)([O-])[O-]
- H2O [water]: CHEBI:15377; formula H2O, charge 0; SMILES O
Right side:
- S-acetyl-4'-phosphopantetheine [S-acetyl-4'-phosphopantetheine(2−)]: CHEBI:156266; formula C13H23N2O8PS, charge -2; SMILES CC(=O)SCCNC(=O)CCNC(=O)[C@H](O)C(C)(C)COP(=O)([O-])[O-]
- adenosine 3',5'-bisphosphate [adenosine 3',5'-bismonophosphate(4−)]: CHEBI:58343; formula C10H11N5O10P2, charge -4; SMILES Nc1ncnc2c1ncn2[C@@H]1O[C@H](COP(=O)([O-])[O-])[C@@H](OP(=O)([O-])[O-])[C@H]1O
- 2 x H(+) [hydron]: CHEBI:15378; formula H, charge 1; SMILES [H+]
Reaction SMILES (left to right): CC(=O)SCCNC(=O)CCNC(=O)[C@H](O)C(C)(C)COP(=O)([O-])OP(=O)([O-])OC[C@H]1O[C@@H](N2C=NC3=C2N=CN=C3N)[C@H](O)[C@@H]1OP(=O)([O-])[O-].[H]O[H]>>CC(=O)SCCNC(=O)CCNC(=O)[C@H](O)C(C)(C)COP(=O)([O-])[O-].NC1=NC=NC2=C1N=CN2[C@@H]1O[C@H](COP(=O)([O-])[O-])[C@@H](OP(=O)([O-])[O-])[C@H]1O.[H+].[H+]
Status: approved, chemically balanced.
Gene Ontology function: GO:0010945 coenzyme A diphosphatase activity
Specific form of: an acyl-CoA + H2O = an acyl-4'-phosphopantetheine + adenosine 3',5'-bisphosphate + 2 H(+) (RHEA:50044)

Enzymes curated in Swiss-Prot (4 proteins, 2 organisms):
- Mus musculus (Mouse): Nudt7, Peroxisomal coenzyme A diphosphatase NUDT7 (Q99P30; physiological direction left-to-right; experimental; PMID:18799520, PMID:29378847); Nudt8, Mitochondrial coenzyme A diphosphatase NUDT8 (Q9CR24; physiological direction left-to-right; experimental; PMID:31004344)
- Homo sapiens (Human): NUDT7, Peroxisomal coenzyme A diphosphatase NUDT7 (P0C024; physiological direction left-to-right; by similarity); NUDT8, Mitochondrial coenzyme A diphosphatase NUDT8 (Q8WV74; physiological direction left-to-right; by similarity)

Literature: PMID:18799520, PMID:31004344
